# Deleted entry
EC 2.4.1.84
Class: Transferases > Glycosyltransferases > Hexosyltransferases

## Comment
  Deleted entry: UDP-glucuronate-1,2-diacylglycerol glucuronosyltransferase. Now included with EC 2.4.1.17, glucuronosyltransferase

## History
  EC 2.4.1.84 created 1976, deleted 1984
